Organism: Homo sapiens

Regulation collected from pathway and interaction resources:
1. HIPK2 (Homeodomain-interacting protein kinase 2) acts on [this gene product] [HPRD, PhosphoPoint, SPIKE; PMID 14667819, 17145710]
2. FOXP3 (Forkhead box protein P3) regulates transcription of [this gene product] [HTRIdb; PMID 20554955]
3. Binding partners, no direction known: ALYREF [BioGRID, HINT, HPRD, IntAct, Lit-BM-17, SPIKE; PMID 21799930, 11979277, 15047853, 17190602, 23222130, 23299939, 35271311, 37020021, 14667819, 15998806, 17145710]; CHTOP [HINT, HuRI, IntAct, Lit-BM-17; PMID 23299939, 33961781, 14667819, 30021884]; DDX39A [HINT, HPRD, HuRI, IntAct, SPIKE; PMID 33961781, 14667819, 32296183, 17145710]; [this gene product] [HINT, HPRD, HuRI, IntAct; PMID 15296731, 14667819, 32296183]; DNM2 [HPRD, SPIKE; PMID 16169070]; EXOSC9 [HPRD, SPIKE; PMID 14667819, 17145710]; FYTTD1 [HINT, IntAct; PMID 21814512, 33961781, 35271311]; HNRNPLL [HINT, HPRD, SPIKE; PMID 26871637, 14667819, 16713569]; LUZP4 [HINT, HuRI; PMID 25662211]; PIAS2 [HPRD, SPIKE; PMID 14667819, 17145710]; RBM39 [HINT, HPRD; PMID 35271311, 14667819]; RPS15A [HPRD, SPIKE; PMID 14667819, 17145710]; SARNP [BioGRID, HINT, HPRD, HuRI, IntAct, SPIKE; PMID 37578863, 15338056, 33961781, 35271311, 14667819, 32296183]; SNRPA [HINT, HuRI, IntAct; PMID 35271311, 32296183]; STRN4 [HPRD, SPIKE; PMID 16169070]; TDG [HPRD, SPIKE; PMID 14667819, 17145710]; TUBB3 [HPRD, SPIKE; PMID 16169070, 17145710]; U2AF2 [HINT, HuRI; PMID 9242493]; YWHAG [DOMINO, HPRD, SPIKE; PMID 15324660]; ZHX1 [HPRD, SPIKE; PMID 14667819, 16713569]

Intercellular roles and location: intracellular

Target: DDX39B
Identifier: Q13838
Protein name: Spliceosome RNA helicase DDX39B